Estrogen sulfotransferase (SULT1E1, UniProt P49888)

Organism: Homo sapiens
EC: 2.8.2.4
Copies in the complex: 2

Reactions catalysed:
Estrone + Phosphoadenosine phosphosulfate => Estrone sulfate + Adenosine 3',5'-diphosphate
Acetaminophen + Phosphoadenosine phosphosulfate => Paracetamol sulfate + Adenosine 3',5'-diphosphate
4-Hydroxytamoxifen + Phosphoadenosine phosphosulfate => 4-Hydroxytamoxifen sulfate + Adenosine 3',5'-diphosphate

Function:
Sulfotransferase that utilizes 3'-phospho-5'-adenylyl sulfate (PAPS) as sulfonate donor to catalyze the sulfate conjugation of estradiol and estrone. May play a role in the regulation of estrogen receptor activity by metabolizing free estradiol. Maximally sulfates beta-estradiol and estrone at concentrations of 20 nM. Also sulfates dehydroepiandrosterone, pregnenolone, ethinylestradiol, equalenin, diethylstilbesterol and 1-naphthol, at significantly higher concentrations; however, cortisol, testosterone and dopamine are not sulfated.